Organism: Homo sapiens
Source: CORUM
Cell line: HeLa cells
Purification: coimmunoprecipitation; cosedimentation through density gradient
Reference: PMID 15146057

Subunits (9):
- NUP107 (nucleoporin 107): Nuclear pore complex protein Nup107
- NUP133 (nucleoporin 133): Nuclear pore complex protein Nup133
- NUP160 (nucleoporin 160): Nuclear pore complex protein Nup160
- NUP37 (nucleoporin 37): Nucleoporin Nup37
- NUP43 (nucleoporin 43): Nucleoporin Nup43
- NUP85 (nucleoporin 85): Nuclear pore complex protein Nup85
- NUP98 (nucleoporin 98 and 96 precursor): Nuclear pore complex protein Nup98-Nup96
- SEC13 (SEC13 homolog, nuclear pore and COPII component): Protein SEC13 homolog
- SEH1L (SEH1 like nucleoporin): Nucleoporin SEH1

Complex: Nup 107-160 subcomplex
All trafficking of macromolecules between the cytoplasm and the nucleus occurs through nuclear pore complexes (NPCs), which are supramolecular assemblies at points of fusion between the inner and outer nuclear membranes. NPCs are composed of an eightfold symmetric spoke-ring complex, cytoplasmic fibers, and a nuclear basket.
Synonyms: NPC subcomplex
Functions: chromosome, centromeric region; protein transport; nuclear transport
